Curated chemical-gene interactions, Comparative Toxicogenomics Database (part 1 of 8)
Organism: Bos taurus

The compound results in decreased expression of mRNA:
- CAT, EPHX1, EPHX2, EPHX3, GPX1, GSTA1, GSTA2, NQO1 (PMID 30849473)
- SOD1 (PMID 21256206)

The compound results in increased expression of mRNA:
- NDUFV2 (PMID 37422138)

Interactions in context:
- [CYP1A1 protein affects the susceptibility to the compound] which affects the expression of ABCB9 mRNA (PMID 38834875)
- [CYP1A1 protein affects the susceptibility to the compound] which affects the expression of ABCE1 mRNA (PMID 38834875)
- [CYP1A1 protein affects the susceptibility to the compound] which affects the expression of ABHD8 mRNA (PMID 38834875)
- [CYP3A74 protein affects the susceptibility to the compound] which affects the expression of ABHD8 mRNA (PMID 38834875)
- [CYP1A1 protein affects the susceptibility to the compound] which affects the expression of ABTB1 mRNA (PMID 38834875)
- [CYP1A1 protein affects the susceptibility to the compound] which affects the expression of ACADVL mRNA (PMID 38834875)
- [CYP1A1 protein affects the susceptibility to the compound] which affects the expression of ACAP2 mRNA (PMID 38834875)
- [CYP1A1 protein affects the susceptibility to the compound] which affects the expression of ACBD5 mRNA (PMID 38834875)
- [CYP1A1 protein affects the susceptibility to the compound] which affects the expression of ACKR1 mRNA (PMID 38834875)
- [CYP3A74 protein affects the susceptibility to the compound] which affects the expression of ACKR1 mRNA (PMID 38834875)
- [CYP1A1 protein affects the susceptibility to the compound] which affects the expression of ACOT4 mRNA (PMID 38834875)
- [CYP3A74 protein affects the susceptibility to the compound] which affects the expression of ACOT6 mRNA (PMID 38834875)
- [CYP1A1 protein affects the susceptibility to the compound] which affects the expression of ACOT7 mRNA (PMID 38834875)
- [CYP1A1 protein affects the susceptibility to the compound] which affects the expression of ACOX1 mRNA (PMID 38834875)
- [CYP1A1 protein affects the susceptibility to the compound] which affects the expression of ACSF2 mRNA (PMID 38834875)
- [CYP1A1 protein affects the susceptibility to the compound] which affects the expression of ACSL6 mRNA (PMID 38834875)
- [CYP3A74 protein affects the susceptibility to the compound] which affects the expression of ACTC1 mRNA (PMID 38834875)
- [CYP1A1 protein affects the susceptibility to the compound] which affects the expression of ACTG2 mRNA (PMID 38834875)
- [CYP3A74 protein affects the susceptibility to the compound] which affects the expression of ACTG2 mRNA (PMID 38834875)
- [CYP1A1 protein affects the susceptibility to the compound] which affects the expression of ADAM10 mRNA (PMID 38834875)
- [CYP3A74 protein affects the susceptibility to the compound] which affects the expression of ADAMTS15 mRNA (PMID 38834875)
- [CYP1A1 protein affects the susceptibility to the compound] which affects the expression of ADAMTS3 mRNA (PMID 38834875)
- [CYP1A1 protein affects the susceptibility to the compound] which affects the expression of ADAMTSL4 mRNA (PMID 38834875)
- [CYP1A1 protein affects the susceptibility to the compound] which affects the expression of ADAT1 mRNA (PMID 38834875)
- [CYP3A74 protein affects the susceptibility to the compound] which affects the expression of ADD3 mRNA (PMID 38834875)
- [CYP1A1 protein affects the susceptibility to the compound] which affects the expression of ADGRD1 mRNA (PMID 38834875)
- [CYP1A1 protein affects the susceptibility to the compound] which affects the expression of ADGRG1 mRNA (PMID 38834875)
- [CYP1A1 protein affects the susceptibility to the compound] which affects the expression of ADGRG6 mRNA (PMID 38834875)
- [CYP1A1 protein affects the susceptibility to the compound] which affects the expression of ADGRL1 mRNA (PMID 38834875)
- [CYP1A1 protein affects the susceptibility to the compound] which affects the expression of ADIRF mRNA (PMID 38834875)
- [CYP1A1 protein affects the susceptibility to the compound] which affects the expression of ADM mRNA (PMID 38834875)
- [CYP1A1 protein affects the susceptibility to the compound] which affects the expression of ADORA2A mRNA (PMID 38834875)
- [CYP3A74 protein affects the susceptibility to the compound] which affects the expression of ADPRHL1 mRNA (PMID 38834875)
- [CYP1A1 protein affects the susceptibility to the compound] which affects the expression of AFF1 mRNA (PMID 38834875)
- [CYP1A1 protein affects the susceptibility to the compound] which affects the expression of AFF4 mRNA (PMID 38834875)
- [CYP1A1 protein affects the susceptibility to the compound] which affects the expression of AGBL5 mRNA (PMID 38834875)
- [CYP1A1 protein affects the susceptibility to the compound] which affects the expression of AGFG1 mRNA (PMID 38834875)
- [CYP3A74 protein affects the susceptibility to the compound] which affects the expression of AGPAT4 mRNA (PMID 38834875)
- [CYP1A1 protein affects the susceptibility to the compound] which affects the expression of AGRN mRNA (PMID 38834875)
- [CYP1A1 protein affects the susceptibility to the compound] which affects the expression of AHCYL2 mRNA (PMID 38834875)
- [CYP1A1 protein affects the susceptibility to the compound] which affects the expression of AHDC1 mRNA (PMID 38834875)
- [CYP1A1 protein affects the susceptibility to the compound] which affects the expression of AHI1 mRNA (PMID 38834875)
- [CYP3A74 protein affects the susceptibility to the compound] which affects the expression of AK2 mRNA (PMID 38834875)
- [CYP3A74 protein affects the susceptibility to the compound] which affects the expression of AK4 mRNA (PMID 38834875)
- [CYP1A1 protein affects the susceptibility to the compound] which affects the expression of AKAP11 mRNA (PMID 38834875)
- [CYP1A1 protein affects the susceptibility to the compound] which affects the expression of AKAP12 mRNA (PMID 38834875)
- [CYP3A74 protein affects the susceptibility to the compound] which affects the expression of AKAP6 mRNA (PMID 38834875)
- [CYP1A1 protein affects the susceptibility to the compound] which affects the expression of AKAP8L mRNA (PMID 38834875)
- [CYP1A1 protein affects the susceptibility to the compound] which affects the expression of AKAP9 mRNA (PMID 38834875)
- [CYP1A1 protein affects the susceptibility to the compound] which affects the expression of AKR1A1 mRNA (PMID 38834875)
- [CYP1A1 protein affects the susceptibility to the compound] which affects the expression of AKT1S1 mRNA (PMID 38834875)
- [CYP1A1 protein affects the susceptibility to the compound] which affects the expression of AKT3 mRNA (PMID 38834875)
- [CYP1A1 protein affects the susceptibility to the compound] which affects the expression of ALCAM mRNA (PMID 38834875)
- [CYP1A1 protein affects the susceptibility to the compound] which affects the expression of ALDH1A2 mRNA (PMID 38834875)
- [CYP1A1 protein affects the susceptibility to the compound] which affects the expression of ALDH1A3 mRNA (PMID 38834875)
- [CYP3A74 protein affects the susceptibility to the compound] which affects the expression of ALDH1L2 mRNA (PMID 38834875)
- [CYP1A1 protein affects the susceptibility to the compound] which affects the expression of ALDH2 mRNA (PMID 38834875)
- [CYP3A74 protein affects the susceptibility to the compound] which affects the expression of ALDH3B1 mRNA (PMID 38834875)
- [CYP1A1 protein affects the susceptibility to the compound] which affects the expression of ALG9 mRNA (PMID 38834875)
- [CYP3A74 protein affects the susceptibility to the compound] which affects the expression of ALPK2 mRNA (PMID 38834875)
- [CYP1A1 protein affects the susceptibility to the compound] which affects the expression of ALPL mRNA (PMID 38834875)
- [CYP1A1 protein affects the susceptibility to the compound] which affects the expression of ALS2 mRNA (PMID 38834875)
- [CYP1A1 protein affects the susceptibility to the compound] which affects the expression of ALS2CL mRNA (PMID 38834875)
- [CYP1A1 protein affects the susceptibility to the compound] which affects the expression of ALX3 mRNA (PMID 38834875)
- [CYP3A74 protein affects the susceptibility to the compound] which affects the expression of ALX3 mRNA (PMID 38834875)
- [CYP1A1 protein affects the susceptibility to the compound] which affects the expression of AMD1 mRNA (PMID 38834875)
- [CYP1A1 protein affects the susceptibility to the compound] which affects the expression of AMOTL1 mRNA (PMID 38834875)
- [CYP1A1 protein affects the susceptibility to the compound] which affects the expression of AMOTL2 mRNA (PMID 38834875)
- [CYP3A74 protein affects the susceptibility to the compound] which affects the expression of ANGPTL5 mRNA (PMID 38834875)
- [CYP1A1 protein affects the susceptibility to the compound] which affects the expression of ANKRD11 mRNA (PMID 38834875)
- [CYP1A1 protein affects the susceptibility to the compound] which affects the expression of ANKRD26 mRNA (PMID 38834875)
- [CYP1A1 protein affects the susceptibility to the compound] which affects the expression of ANKRD29 mRNA (PMID 38834875)
- [CYP1A1 protein affects the susceptibility to the compound] which affects the expression of ANKRD50 mRNA (PMID 38834875)
- [CYP3A74 protein affects the susceptibility to the compound] which affects the expression of ANKRD50 mRNA (PMID 38834875)
- [CYP1A1 protein affects the susceptibility to the compound] which affects the expression of ANKRD6 mRNA (PMID 38834875)
- [CYP1A1 protein affects the susceptibility to the compound] which affects the expression of ANLN mRNA (PMID 38834875)
- [CYP3A74 protein affects the susceptibility to the compound] which affects the expression of ANO1 mRNA (PMID 38834875)
- [CYP3A74 protein affects the susceptibility to the compound] which affects the expression of ANO10 mRNA (PMID 38834875)
- [CYP1A1 protein affects the susceptibility to the compound] which affects the expression of AP2B1 mRNA (PMID 38834875)
- [CYP1A1 protein affects the susceptibility to the compound] which affects the expression of AP3B1 mRNA (PMID 38834875)
- [CYP1A1 protein affects the susceptibility to the compound] which affects the expression of APAF1 mRNA (PMID 38834875)
- [CYP3A74 protein affects the susceptibility to the compound] which affects the expression of APBB1IP mRNA (PMID 38834875)
- [CYP1A1 protein affects the susceptibility to the compound] which affects the expression of APEX2 mRNA (PMID 38834875)
- [CYP1A1 protein affects the susceptibility to the compound] which affects the expression of APLP1 mRNA (PMID 38834875)
- [CYP1A1 protein affects the susceptibility to the compound] which affects the expression of APOD mRNA (PMID 38834875)
- [CYP1A1 protein affects the susceptibility to the compound] which affects the expression of APOE mRNA (PMID 38834875)
- [CYP1A1 protein affects the susceptibility to the compound] which affects the expression of APPL1 mRNA (PMID 38834875)
- [CYP1A1 protein affects the susceptibility to the compound] which affects the expression of AQP1 mRNA (PMID 38834875)
- [CYP3A74 protein affects the susceptibility to the compound] which affects the expression of AQP1 mRNA (PMID 38834875)
- [CYP1A1 protein affects the susceptibility to the compound] which affects the expression of AQP11 mRNA (PMID 38834875)
- [CYP3A74 protein affects the susceptibility to the compound] which affects the expression of AQP11 mRNA (PMID 38834875)
- [CYP1A1 protein affects the susceptibility to the compound] which affects the expression of AQP9 mRNA (PMID 38834875)
- [CYP3A74 protein affects the susceptibility to the compound] which affects the expression of AQP9 mRNA (PMID 38834875)
- [CYP1A1 protein affects the susceptibility to the compound] which affects the expression of ARAF mRNA (PMID 38834875)
- [CYP3A74 protein affects the susceptibility to the compound] which affects the expression of ARAF mRNA (PMID 38834875)
- [CYP1A1 protein affects the susceptibility to the compound] which affects the expression of ARAP2 mRNA (PMID 38834875)
- [CYP3A74 protein affects the susceptibility to the compound] which affects the expression of AREG mRNA (PMID 38834875)
- [CYP1A1 protein affects the susceptibility to the compound] which affects the expression of ARF2 mRNA (PMID 38834875)
- [CYP1A1 protein affects the susceptibility to the compound] which affects the expression of ARF4 mRNA (PMID 38834875)
- [CYP1A1 protein affects the susceptibility to the compound] which affects the expression of ARFGEF2 mRNA (PMID 38834875)
- [CYP1A1 protein affects the susceptibility to the compound] which affects the expression of ARGLU1 mRNA (PMID 38834875)
- [CYP1A1 protein affects the susceptibility to the compound] which affects the expression of ARHGAP12 mRNA (PMID 38834875)
- [CYP1A1 protein affects the susceptibility to the compound] which affects the expression of ARHGAP21 mRNA (PMID 38834875)
- [CYP1A1 protein affects the susceptibility to the compound] which affects the expression of ARHGAP27 mRNA (PMID 38834875)
- [CYP1A1 protein affects the susceptibility to the compound] which affects the expression of ARHGAP28 mRNA (PMID 38834875)
- [CYP1A1 protein affects the susceptibility to the compound] which affects the expression of ARHGAP29 mRNA (PMID 38834875)
- [CYP1A1 protein affects the susceptibility to the compound] which affects the expression of ARHGAP30 mRNA (PMID 38834875)
- [CYP1A1 protein affects the susceptibility to the compound] which affects the expression of ARHGAP42 mRNA (PMID 38834875)
- [CYP1A1 protein affects the susceptibility to the compound] which affects the expression of ARHGAP5 mRNA (PMID 38834875)
- [CYP3A74 protein affects the susceptibility to the compound] which affects the expression of ARHGAP6 mRNA (PMID 38834875)
- [CYP1A1 protein affects the susceptibility to the compound] which affects the expression of ARHGEF1 mRNA (PMID 38834875)
- [CYP1A1 protein affects the susceptibility to the compound] which affects the expression of ARHGEF12 mRNA (PMID 38834875)
- [CYP1A1 protein affects the susceptibility to the compound] which affects the expression of ARHGEF16 mRNA (PMID 38834875)
- [CYP1A1 protein affects the susceptibility to the compound] which affects the expression of ARHGEF3 mRNA (PMID 38834875)
- [CYP1A1 protein affects the susceptibility to the compound] which affects the expression of ARID2 mRNA (PMID 38834875)
- [CYP1A1 protein affects the susceptibility to the compound] which affects the expression of ARID5B mRNA (PMID 38834875)
- [CYP1A1 protein affects the susceptibility to the compound] which affects the expression of ARIH1 mRNA (PMID 38834875)
- [CYP1A1 protein affects the susceptibility to the compound] which affects the expression of ARL6IP1 mRNA (PMID 38834875)
- [CYP1A1 protein affects the susceptibility to the compound] which affects the expression of ARMC1 mRNA (PMID 38834875)
- [CYP1A1 protein affects the susceptibility to the compound] which affects the expression of ARPC1B mRNA (PMID 38834875)
- [CYP1A1 protein affects the susceptibility to the compound] which affects the expression of ARPIN mRNA (PMID 38834875)
- [CYP1A1 protein affects the susceptibility to the compound] which affects the expression of ARRB1 mRNA (PMID 38834875)
- [CYP1A1 protein affects the susceptibility to the compound] which affects the expression of ARSG mRNA (PMID 38834875)
- [CYP3A74 protein affects the susceptibility to the compound] which affects the expression of ARSH mRNA (PMID 38834875)
- [CYP1A1 protein affects the susceptibility to the compound] which affects the expression of ASB7 mRNA (PMID 38834875)
- [CYP1A1 protein affects the susceptibility to the compound] which affects the expression of ASCC1 mRNA (PMID 38834875)
- [CYP1A1 protein affects the susceptibility to the compound] which affects the expression of ASPH mRNA (PMID 38834875)
- [CYP3A74 protein affects the susceptibility to the compound] which affects the expression of ASS1 mRNA (PMID 38834875)
- [CYP1A1 protein affects the susceptibility to the compound] which affects the expression of ASXL2 mRNA (PMID 38834875)
- [CYP1A1 protein affects the susceptibility to the compound] which affects the expression of ASZ1 mRNA (PMID 38834875)
- [CYP1A1 protein affects the susceptibility to the compound] which affects the expression of ATAD2 mRNA (PMID 38834875)
- [CYP1A1 protein affects the susceptibility to the compound] which affects the expression of ATAD5 mRNA (PMID 38834875)
- [CYP1A1 protein affects the susceptibility to the compound] which affects the expression of ATE1 mRNA (PMID 38834875)
- [CYP1A1 protein affects the susceptibility to the compound] which affects the expression of ATG4D mRNA (PMID 38834875)
- [CYP1A1 protein affects the susceptibility to the compound] which affects the expression of ATOH8 mRNA (PMID 38834875)
- [CYP1A1 protein affects the susceptibility to the compound] which affects the expression of ATP13A2 mRNA (PMID 38834875)
- [CYP1A1 protein affects the susceptibility to the compound] which affects the expression of ATP13A3 mRNA (PMID 38834875)
- [CYP1A1 protein affects the susceptibility to the compound] which affects the expression of ATP13A4 mRNA (PMID 38834875)
- [CYP1A1 protein affects the susceptibility to the compound] which affects the expression of ATP1A1 mRNA (PMID 38834875)
- [CYP1A1 protein affects the susceptibility to the compound] which affects the expression of ATP2B4 mRNA (PMID 38834875)
- [CYP1A1 protein affects the susceptibility to the compound] which affects the expression of ATP2C1 mRNA (PMID 38834875)
- [CYP1A1 protein affects the susceptibility to the compound] which affects the expression of ATP4B mRNA (PMID 38834875)
- [CYP3A74 protein affects the susceptibility to the compound] which affects the expression of ATP4B mRNA (PMID 38834875)
- [CYP1A1 protein affects the susceptibility to the compound] which affects the expression of ATP6 mRNA (PMID 38834875)
- [CYP1A1 protein affects the susceptibility to the compound] which affects the expression of ATP6V0A4 mRNA (PMID 38834875)
- [CYP1A1 protein affects the susceptibility to the compound] which affects the expression of ATP6V0D1 mRNA (PMID 38834875)
- [CYP1A1 protein affects the susceptibility to the compound] which affects the expression of ATP6V1A mRNA (PMID 38834875)
- [CYP1A1 protein affects the susceptibility to the compound] which affects the expression of ATP8B1 mRNA (PMID 38834875)
- [CYP1A1 protein affects the susceptibility to the compound] which affects the expression of ATRIP mRNA (PMID 38834875)
- [CYP1A1 protein affects the susceptibility to the compound] which affects the expression of ATRX mRNA (PMID 38834875)
- [CYP1A1 protein affects the susceptibility to the compound] which affects the expression of ATXN2 mRNA (PMID 38834875)
- [CYP1A1 protein affects the susceptibility to the compound] which affects the expression of AVEN mRNA (PMID 38834875)
- [CYP1A1 protein affects the susceptibility to the compound] which affects the expression of AVPI1 mRNA (PMID 38834875)
- [CYP1A1 protein affects the susceptibility to the compound] which affects the expression of B3GALT4 mRNA (PMID 38834875)
- [CYP1A1 protein affects the susceptibility to the compound] which affects the expression of B4GALT3 mRNA (PMID 38834875)
- [CYP3A74 protein affects the susceptibility to the compound] which affects the expression of B4GALT6 mRNA (PMID 38834875)
- [CYP1A1 protein affects the susceptibility to the compound] which affects the expression of BACH1 mRNA (PMID 38834875)
- [CYP1A1 protein affects the susceptibility to the compound] which affects the expression of BAIAP2 mRNA (PMID 38834875)
- [CYP1A1 protein affects the susceptibility to the compound] which affects the expression of BARD1 mRNA (PMID 38834875)
- [CYP1A1 protein affects the susceptibility to the compound] which affects the expression of BASP1 mRNA (PMID 38834875)
- [CYP1A1 protein affects the susceptibility to the compound] which affects the expression of BATF3 mRNA (PMID 38834875)
- [CYP1A1 protein affects the susceptibility to the compound] which affects the expression of BAZ2A mRNA (PMID 38834875)
- [CYP1A1 protein affects the susceptibility to the compound] which affects the expression of BCL2 mRNA (PMID 38834875)
- [CYP1A1 protein affects the susceptibility to the compound] which affects the expression of BCL2L1 mRNA (PMID 38834875)
- [CYP1A1 protein affects the susceptibility to the compound] which affects the expression of BCL7A mRNA (PMID 38834875)
- [CYP1A1 protein affects the susceptibility to the compound] which affects the expression of BCLAF1 mRNA (PMID 38834875)
- [CYP1A1 protein affects the susceptibility to the compound] which affects the expression of BCLAF3 mRNA (PMID 38834875)
- [CYP1A1 protein affects the susceptibility to the compound] which affects the expression of BCNT2 mRNA (PMID 38834875)
- [CYP1A1 protein affects the susceptibility to the compound] which affects the expression of BCR mRNA (PMID 38834875)
- [CYP1A1 protein affects the susceptibility to the compound] which affects the expression of BDNF mRNA (PMID 38834875)
- [CYP1A1 protein affects the susceptibility to the compound] which affects the expression of BDP1 mRNA (PMID 38834875)
- [CYP3A74 protein affects the susceptibility to the compound] which affects the expression of BEND5 mRNA (PMID 38834875)
- [CYP1A1 protein affects the susceptibility to the compound] which affects the expression of BEX5 mRNA (PMID 38834875)
- [CYP1A1 protein affects the susceptibility to the compound] which affects the expression of BICC1 mRNA (PMID 38834875)
- [CYP1A1 protein affects the susceptibility to the compound] which affects the expression of BICD1 mRNA (PMID 38834875)
- [CYP1A1 protein affects the susceptibility to the compound] which affects the expression of BIRC6 mRNA (PMID 38834875)
- [CYP3A74 protein affects the susceptibility to the compound] which affects the expression of BMP2 mRNA (PMID 38834875)
- [CYP1A1 protein affects the susceptibility to the compound] which affects the expression of BMP7 mRNA (PMID 38834875)
- [CYP1A1 protein affects the susceptibility to the compound] which affects the expression of BMS1 mRNA (PMID 38834875)
- [CYP1A1 protein affects the susceptibility to the compound] which affects the expression of BMT2 mRNA (PMID 38834875)
- [CYP1A1 protein affects the susceptibility to the compound] which affects the expression of BOC mRNA (PMID 38834875)
- [CYP1A1 protein affects the susceptibility to the compound] which affects the expression of BOD1L1 mRNA (PMID 38834875)
- [CYP1A1 protein affects the susceptibility to the compound] which affects the expression of BOLA1 mRNA (PMID 38834875)
- [CYP1A1 protein affects the susceptibility to the compound] which affects the expression of BRCA1 mRNA (PMID 38834875)
- [CYP1A1 protein affects the susceptibility to the compound] which affects the expression of BRCA2 mRNA (PMID 38834875)
- [CYP1A1 protein affects the susceptibility to the compound] which affects the expression of BRD3 mRNA (PMID 38834875)
- [CYP1A1 protein affects the susceptibility to the compound] which affects the expression of BRD7 mRNA (PMID 38834875)
- [CYP1A1 protein affects the susceptibility to the compound] which affects the expression of BRWD1 mRNA (PMID 38834875)
- [CYP1A1 protein affects the susceptibility to the compound] which affects the expression of BTAF1 mRNA (PMID 38834875)
- [CYP1A1 protein affects the susceptibility to the compound] which affects the expression of BTBD19 mRNA (PMID 38834875)
- [CYP1A1 protein affects the susceptibility to the compound] which affects the expression of BTBD3 mRNA (PMID 38834875)
- [CYP1A1 protein affects the susceptibility to the compound] which affects the expression of BTD mRNA (PMID 38834875)
- [CYP1A1 protein affects the susceptibility to the compound] which affects the expression of BTRC mRNA (PMID 38834875)
- [CYP1A1 protein affects the susceptibility to the compound] which affects the expression of C10H14ORF93 mRNA (PMID 38834875)
- [CYP1A1 protein affects the susceptibility to the compound] which affects the expression of C11H9ORF50 mRNA (PMID 38834875)
- [CYP3A74 protein affects the susceptibility to the compound] which affects the expression of C11H9ORF50 mRNA (PMID 38834875)
- [CYP1A1 protein affects the susceptibility to the compound] which affects the expression of C14H8ORF34 mRNA (PMID 38834875)
- [CYP1A1 protein affects the susceptibility to the compound] which affects the expression of C18H19ORF48 mRNA (PMID 38834875)
- [CYP1A1 protein affects the susceptibility to the compound] which affects the expression of C1D mRNA (PMID 38834875)
- [CYP1A1 protein affects the susceptibility to the compound] which affects the expression of C1H3ORF33 mRNA (PMID 38834875)
- [CYP1A1 protein affects the susceptibility to the compound] which affects the expression of C1QL1 mRNA (PMID 38834875)
- [CYP1A1 protein affects the susceptibility to the compound] which affects the expression of C1QL2 mRNA (PMID 38834875)
- [CYP1A1 protein affects the susceptibility to the compound] which affects the expression of C1QTNF1 mRNA (PMID 38834875)
- [CYP1A1 protein affects the susceptibility to the compound] which affects the expression of C1R mRNA (PMID 38834875)
- [CYP1A1 protein affects the susceptibility to the compound] which affects the expression of C1S mRNA (PMID 38834875)
- [CYP1A1 protein affects the susceptibility to the compound] which affects the expression of C2 mRNA (PMID 38834875)
- [CYP3A74 protein affects the susceptibility to the compound] which affects the expression of C2 mRNA (PMID 38834875)
- [CYP1A1 protein affects the susceptibility to the compound] which affects the expression of C23H6ORF136 mRNA (PMID 38834875)
- [CYP1A1 protein affects the susceptibility to the compound] which affects the expression of C25H16ORF89 mRNA (PMID 38834875)
- [CYP3A74 protein affects the susceptibility to the compound] which affects the expression of C25H16ORF89 mRNA (PMID 38834875)
- [CYP1A1 protein affects the susceptibility to the compound] which affects the expression of C29H11ORF98 mRNA (PMID 38834875)
- [CYP3A74 protein affects the susceptibility to the compound] which affects the expression of C3 mRNA (PMID 38834875)
- [CYP1A1 protein affects the susceptibility to the compound] which affects the expression of C3H1ORF54 mRNA (PMID 38834875)
- [CYP3A74 protein affects the susceptibility to the compound] which affects the expression of C3H1ORF54 mRNA (PMID 38834875)
- [CYP1A1 protein affects the susceptibility to the compound] which affects the expression of C7H19ORF67 mRNA (PMID 38834875)
- [CYP1A1 protein affects the susceptibility to the compound] which affects the expression of C7H5ORF24 mRNA (PMID 38834875)
- [CYP1A1 protein affects the susceptibility to the compound] which affects the expression of C8H9ORF43 mRNA (PMID 38834875)
- [CYP1A1 protein affects the susceptibility to the compound] which affects the expression of CA13 mRNA (PMID 38834875)
- [CYP3A74 protein affects the susceptibility to the compound] which affects the expression of CA2 mRNA (PMID 38834875)
- [CYP1A1 protein affects the susceptibility to the compound] which affects the expression of CA9 mRNA (PMID 38834875)
- [CYP3A74 protein affects the susceptibility to the compound] which affects the expression of CA9 mRNA (PMID 38834875)
- [CYP1A1 protein affects the susceptibility to the compound] which affects the expression of CACHD1 mRNA (PMID 38834875)
- [CYP1A1 protein affects the susceptibility to the compound] which affects the expression of CACNA1F mRNA (PMID 38834875)
- [CYP3A74 protein affects the susceptibility to the compound] which affects the expression of CACNA1F mRNA (PMID 38834875)
- [CYP1A1 protein affects the susceptibility to the compound] which affects the expression of CACNA1H mRNA (PMID 38834875)
- [CYP1A1 protein affects the susceptibility to the compound] which affects the expression of CACNA2D1 mRNA (PMID 38834875)
- [CYP3A74 protein affects the susceptibility to the compound] which affects the expression of CACNA2D1 mRNA (PMID 38834875)
- [CYP1A1 protein affects the susceptibility to the compound] which affects the expression of CACNB3 mRNA (PMID 38834875)
- [CYP1A1 protein affects the susceptibility to the compound] which affects the expression of CACUL1 mRNA (PMID 38834875)
- [CYP1A1 protein affects the susceptibility to the compound] which affects the expression of CALM2 mRNA (PMID 38834875)
- [CYP1A1 protein affects the susceptibility to the compound] which affects the expression of CAMSAP3 mRNA (PMID 38834875)
- [CYP1A1 protein affects the susceptibility to the compound] which affects the expression of CAPRIN1 mRNA (PMID 38834875)
- [CYP1A1 protein affects the susceptibility to the compound] which affects the expression of CAPZA2 mRNA (PMID 38834875)
- [CYP1A1 protein affects the susceptibility to the compound] which affects the expression of CARNMT1 mRNA (PMID 38834875)
- [CYP1A1 protein affects the susceptibility to the compound] which affects the expression of CASK mRNA (PMID 38834875)
- [CYP1A1 protein affects the susceptibility to the compound] which affects the expression of CASQ2 mRNA (PMID 38834875)
- [CYP3A74 protein affects the susceptibility to the compound] which affects the expression of CAVIN4 mRNA (PMID 38834875)
- [CYP1A1 protein affects the susceptibility to the compound] which affects the expression of CBLL1 mRNA (PMID 38834875)
- [CYP1A1 protein affects the susceptibility to the compound] which affects the expression of CBX1 mRNA (PMID 38834875)

Compound: Aflatoxin B1 (MeSH D016604)
